3',4'-dimethoxyflavone
organism not stated, Comparative Toxicogenomics Database, MeSH C509288

Interactions in context:
- 3',4'-dimethoxyflavone binds to and results in decreased activity of AHR protein (PMID 19794518)
